GABPB1-IT1 (Homo sapiens): relations recorded in Comparative Toxicogenomics Database

GABPB1-IT1 is affected by sunitinib [PMID 31533062].